DEPDC5 (DEP domain containing 5)
Signalling relations curated in SPIKE. Organism: Homo sapiens.

- Upstream: MYC inhibits (-) DEPDC5 by transcription regulation. MYC putative target genes [Zeller 2006, PMID 17093053]
- Interacts with: PSMA3 (IP) [PMID 16713569]